Automatic matches of the figure's words to Homo sapiens gene names (unchecked): DDX41, ECSIT, TAB2, TRAF3, TAB3, TBK1, IRF8, IFNA1, TLR3

Caption: Upon microbial infection, pattern recognition receptors (TLRs and RLRs) recognize pathogen products to trigger downstream signaling pathways to induce IFN-I and pro-inflammatory cytokines. TLR3 recognizes double stranded RNA (dsRNA), TLR4 recognizes bacterial lipopolysaccharide (LPS), RIG-I recognizes single stranded RNA (ssRNA), MDA5 recognizes dsRNA and DDX41 recognizes double stranded DNA (dsDNA). In the RIG-I/MDA5 pathway, TRIM25 ubiquitinates RIGI for binding to MAVS. TRIM44 stabilizes MAVS. TRIM21 can act as both a positive and negative regulator of IFNβ. TRIM27 inhibits NF-κB and IFN activation mediated by IKKα/β/ε. TRIM30 degrades TAB2-TAB3 to inhibit production of IL-6 and TNFα. TRIM23 enhances NEMO function by promoting K63-linked ubiquitination. TRIM21 is involved in the inhibition of IKKβ and IRF7 and positive or negative regulation of IRF3 and IRF8. TRIM32 and TRIM56 ubiquitinate STING to promote dsDNA signaling. TRIM56 also positively regulates TRIF-mediated signaling whereas TRIM38 inhibits it. TRIM21 negatively regulates IFN production upon dsDNA signaling by ubiquitinating and targeting DDX41 for degradation. TRIM21 and TRIM28 inhibit IRF7 activation. TRIM5α catalyzes the synthesis of unanchored K63-linked poly-ubiquitin chains that bind and activate TAK1 kinase. TRIM21 acts as an antibody receptor bound to viruses to activate TAK1. TRIMs in green and red represent positive and negative regulatory functions, respectively.
Paper: TRIMmunity: The roles of the TRIM E3-ubiquitin ligase family in innate antiviral immunity. Ricardo Rajsbaum, et al. J Mol Biol. ;426(6):1265-1284. PMC3945521, F7
Pathway figure: TRIMmunity: The roles of the TRIM E3-ubiquitin ligase family in innate antiviral immunity
